Organism: Homo sapiens

Regulation collected from pathway and interaction resources:
- MAPK1 (Mitogen-activated protein kinase 1) activates [this gene product] [ACSN, BEL-Large-Corpus, BioGRID, HPRD, Kinexus, NetworKIN, PhosphoNetworks, PhosphoSite, Reactome, SIGNOR, Wang, dbPTM, iPTMnet, phosphoELM; PMID 15547943, 17178906, 18775330, 19114553, 19541618, 19565474, 8381049, 21185392, 9468497, 10978317, 17081983, 17570479, 8636128, 11737068, 12576304, 12885780, 18280113, 18632668, 32559461, 7766652, 15212693]
- MAPK3 (Mitogen-activated protein kinase 3) activates [this gene product] [ACSN, HPRD, Kinexus, PhosphoSite, SIGNOR, Wang, iPTMnet, phosphoELM; PMID 15547943, 17178906, 18775330, 19114553, 19541618, 19565474, 8381049, 10978317, 17081983, 8636128, 9468497]
- MKNK1 (MAP kinase-interacting serine/threonine-protein kinase 1) activates [this gene product] [HINT, HPRD, HPRD-phos, Kinexus, PhosphoPoint, PhosphoSite, REACH, SIGNOR, Sparser, Wang, iPTMnet, phosphoELM; PMID 10978317, 8636128, 9468497, 16964243, 18212344, 18669648, 19664994, 20068231, 17242355, 24705157, 32340135]
- MAPKAPK5 (MAP kinase-activated protein kinase 5) activates [this gene product] [HPRD, HPRD-phos, Kinexus, PhosphoPoint, PhosphoSite, SIGNOR, iPTMnet, phosphoELM; PMID 10978317, 16964243, 18212344, 18669648, 19664994, 20068231, 8636128, 9468497]
- RPS6KA5 (Ribosomal protein S6 kinase alpha-5) activates [this gene product] [HPRD, HPRD-phos, PhosphoPoint, PhosphoSite, SIGNOR, iPTMnet, phosphoELM; PMID 10978317, 16964243, 18212344, 18669648, 19664994, 20068231, 8636128, 9468497]
- MAP2K1 (Dual specificity mitogen-activated protein kinase kinase 1) activates [this gene product] [ACSN, Wang; PMID 15547943, 17178906, 18775330, 19114553, 19541618, 19565474, 8381049]
- MAP2K2 (Dual specificity mitogen-activated protein kinase kinase 2) activates [this gene product] [ACSN, Wang; PMID 15547943, 17178906, 18775330, 19114553, 19541618, 19565474, 8381049]
- MAPK4 (Mitogen-activated protein kinase 4) acts on [this gene product] [ACSN, HPRD, PhosphoSite, phosphoELM; PMID 15547943, 17178906, 18775330, 19114553, 19541618, 19565474, 8381049]
- MAPK6 (Mitogen-activated protein kinase 6) acts on [this gene product] [ACSN, HPRD, PhosphoSite, phosphoELM; PMID 15547943, 17178906, 18775330, 19114553, 19541618, 19565474, 8381049]
- MAPK14 (Mitogen-activated protein kinase 14) activates [this gene product] [HPRD, HPRD-phos, Kinexus, PhosphoSite, Reactome, SIGNOR, Wang, iPTMnet, phosphoELM; PMID 10978317, 20068231, 8636128, 9468497, 8910365]
- S100A10 (Protein S100-A10) inhibits [this gene product] [BioGRID, HINT, InnateDB, Wang; PMID 12163506, 18065419]
- CAMK2A (Calcium/calmodulin-dependent protein kinase type II subunit alpha) acts on [this gene product] [HPRD, PhosphoPoint, PhosphoSite, phosphoELM; PMID 11479288]
- CAMK2B (Calcium/calmodulin-dependent protein kinase type II subunit beta) acts on [this gene product] [Kinexus; PMID 11479288]
- JAK1 (Tyrosine-protein kinase JAK1) acts on [this gene product] [HPRD, InnateDB, PhosphoPoint; PMID 8612580]
- MAPK8 (Mitogen-activated protein kinase 8) acts on [this gene product] [HPRD, NetworKIN, PhosphoSite, phosphoELM; PMID 17570479]
- PLCG2 (1-phosphatidylinositol 4,5-bisphosphate phosphodiesterase gamma-2) activates [this gene product] [REACH, Wang; PMID 26528756]
- PRKCA (Protein kinase C alpha type) activates [this gene product] [InnateDB, SIGNOR; PMID 16963226]
- PRKCZ (Protein kinase C zeta type) activates [this gene product] [PhosphoSite, SIGNOR; PMID 32559461]
- Signalling regulators without a cited paper, each activates [this gene product]: CSF1, CSF2, EDN1, FCER1A, FCER1G, IL13, IL1B, LIF, LYN, MAPK11, MS4A2, PLCG1, STAT3, SYK, TNF [Wang]
- Signalling regulators without a cited paper, each inhibits [this gene product]: KLF2, LAT2 [Wang]
- Signalling regulators without a cited paper, each acts on [this gene product]: MAPK10, MAPK15, MAPK7, MAPK9, NLK [HPRD, PhosphoSite, phosphoELM]
- FOXP3 (Forkhead box protein P3) regulates transcription of [this gene product] [HTRIdb; PMID 20554955]
- JUN (Transcription factor Jun) induces transcription of [this gene product] [ExTRI, IntAct, RegNetwork, TRED, DoRothEA confidence A; PMID 18025046]
- MYC (Myc proto-oncogene protein) induces transcription of [this gene product] [DoRothEA-A, HTRI, HTRIdb, RegNetwork, TRED, DoRothEA confidence A; PMID 12695333]
- NFE2L2 (Nuclear factor erythroid 2-related factor 2) represses transcription of [this gene product] [NTNU.Curated; PMID 22911891]
- NR3C1 (Glucocorticoid receptor) induces transcription of [this gene product] [ExTRI, HTRI, HTRIdb, NTNU.Curated, DoRothEA confidence D; PMID 17901074]
- SP1 (Transcription factor Sp1) induces transcription of [this gene product] [ExTRI, TFactS; PMID 18025046]
- Transcription factors without a cited paper, each regulates transcription of [this gene product]: FOS [IntAct, PAZAR, DoRothEA confidence A]; HIF1A [TFe, DoRothEA confidence A]
- Phosphorylation at Thr376 by PRKCZ [PhosphoSite, SIGNOR; PMID 32559461]
- Phosphorylation at Ser505 by MAPK1 [BEL-Large-Corpus, HPRD, KEA, PhosphoNetworks, PhosphoSite, Reactome, SIGNOR, dbPTM, phosphoELM; PMID 10978317, 17081983, 17570479, 8381049, 8636128, 9468497, 15212693]; MAPK3 [HPRD, KEA, PhosphoSite, SIGNOR, phosphoELM; PMID 10978317, 17081983, 8381049, 8636128, 9468497]; MAPK14 [HPRD, KEA, PhosphoSite, Reactome, SIGNOR, phosphoELM; PMID 10978317, 20068231, 8636128, 9468497, 8910365]; MAPK8 [HPRD, KEA, PhosphoSite, phosphoELM; PMID 17570479]; MAPK6 [HPRD, PhosphoSite, phosphoELM]; MAPK4 [HPRD, PhosphoSite, phosphoELM]; MAPK7 [HPRD, PhosphoSite, phosphoELM]; MAPK15 [HPRD, PhosphoSite, phosphoELM]; MAPK9 [HPRD, PhosphoSite, phosphoELM]; MAPK10 [HPRD, PhosphoSite, phosphoELM]; NLK [HPRD, PhosphoSite, phosphoELM]
- Phosphorylation at Ser515 by CAMK2A [HPRD, KEA, PhosphoSite, phosphoELM; PMID 11479288]; CAMK2B [KEA; PMID 11479288]
- Phosphorylation at Ser727 by MKNK1 [HPRD, KEA, PhosphoSite, REACH, SIGNOR, Sparser, phosphoELM; PMID 10978317, 16964243, 18212344, 18669648, 19664994, 20068231, 8636128, 9468497, 24705157, 32340135]; MAPKAPK5 [HPRD, KEA, PhosphoSite, SIGNOR, phosphoELM; PMID 10978317, 16964243, 18212344, 18669648, 19664994, 20068231, 8636128, 9468497]; RPS6KA5 [HPRD, KEA, PhosphoSite, SIGNOR, phosphoELM; PMID 10978317, 16964243, 18212344, 18669648, 19664994, 20068231, 8636128, 9468497]
- Binding partners, no direction known: CASP1 [HPRD, InnateDB; PMID 9875225]; CASP3 [HPRD, InnateDB; PMID 9875225]; KAT5 [HINT, HPRD, InnateDB; PMID 11416127, 26303530]; NCF1 [InnateDB, Lit-BM-17; PMID 12913107, 16844764, 18765662]; NCF2 [HINT, InnateDB; PMID 12913107, 18765662]; VIM [HINT, HPRD, InnateDB; PMID 10625659, 18840708]

Intercellular roles and location: intracellular, receptor
NetPath pathways: Advanced glycation end-products (AGE/RAGE); Follicle-stimulating hormone (FSH); Gastrin; Interleukin-1 (IL-1); Interleukin-5 (IL-5)

Target: PLA2G4A
Identifier: P47712
Protein name: Cytosolic phospholipase A2